Reaction: ATP + D-2-Aminobutyrate + Alanyl-poly(glycerolphosphate) <-> ADP + Phosphate + D-2-Aminobutanoyl-alanyl-poly(glycerolphosphate) (SABIO-RK)

Lactobacillus casei: D-alanine---alanyl-poly(glycerolphosphate) ligase (EC 6.3.2.16). Source: D-Alanine: membrane acceptor ligase from Lactobacillus casei (PMID 4399593).
  D-2-Aminobutyrate + Alanyl-poly(glycerolphosphate) + ATP => ADP + Phosphate + D-2-Aminobutanoyl-alanyl-poly(glycerolphosphate); activated by Mg2+; rate law Michaelis-Menten; pH 6.5, 37 °C; Km(D-2-Aminobutyrate) 0.00085 M, concentration(Mg2+) 0.025 M, concentration(Alanyl-poly(glycerolphosphate)) 1.2 to 2 mg/ml, concentration(ATP) 0.005 M, concentration(unknown compound) 1.2 to 2 mg/ml, concentration(D-2-Aminobutyrate) 0 to 0.004 M